MNXR193680: reaction in the MetaNetX namespace

Reaction: dTDP-beta-L-rhamnose (MNXM1106112) + alpha-D-GlcNAc-(1->4)-beta-D-Gal-(1->3)-GalNAc-PP-Und (MNXM1132736) = alpha-L-Rha-(1->4)-alpha-D-GlcNAc-(1->4)-beta-D-Gal-(1->3)-GalNAc-PP-Und (MNXM1132737) + dTDP (MNXM152) + H(+) (MNXM1)
Mass and charge balanced.
Compounds:
- dTDP-beta-L-rhamnose (MNXM1106112; chebi:57510), C16H24N2O15P2, charge -2, SMILES CC1=CN([C@H]2C[C@H](O)[C@@H](COP(=O)([O-])OP(=O)([O-])O[C@H]3O[C@@H](C)[C@H](O)[C@@H](O)[C@H]3O)O2)C(=O)NC1=O
- alpha-D-GlcNAc-(1->4)-beta-D-Gal-(1->3)-GalNAc-PP-Und (MNXM1132736; metacycM:CPD-24099), C77H126N2O22P2, charge -2, SMILES CC(=O)N[C@H]1[C@@H](O[C@@H]2[C@H](O)[C@@H](O)[C@H](O[C@H]3[C@@H](O)[C@@H](CO)O[C@H](OP(=O)([O-])OP(=O)([O-])OC/C=C(/C)CC/C=C(/C)CC/C=C(/C)CC/C=C(/C)CC/C=C(/C)CC/C=C(/C)CC/C=C(/C)CC/C=C(/C)CC/C=C(\C)CC/C=C(\C)CCC=C(C)C)[C@@H]3NC(C)=O)O[C@@H]2CO)O[C@H](CO)[C@@H](O)[C@@H]1O
- alpha-L-Rha-(1->4)-alpha-D-GlcNAc-(1->4)-beta-D-Gal-(1->3)-GalNAc-PP-Und (MNXM1132737; metacycM:CPD-24100), C83H136N2O26P2, charge -2, SMILES CC(=O)N[C@H]1[C@@H](O[C@@H]2[C@H](O)[C@@H](O)[C@H](O[C@H]3[C@@H](O)[C@@H](CO)O[C@H](OP(=O)([O-])OP(=O)([O-])OC/C=C(/C)CC/C=C(/C)CC/C=C(/C)CC/C=C(/C)CC/C=C(/C)CC/C=C(/C)CC/C=C(/C)CC/C=C(/C)CC/C=C(\C)CC/C=C(\C)CCC=C(C)C)[C@@H]3NC(C)=O)O[C@@H]2CO)O[C@H](CO)[C@@H](O[C@@H]2O[C@@H](C)[C@H](O)[C@@H](O)[C@H]2O)[C@@H]1O
- dTDP (MNXM152; chebi:58369), C10H13N2O11P2, charge -3, SMILES CC1=CN([C@H]2C[C@H](O)[C@@H](COP(=O)([O-])OP(=O)([O-])[O-])O2)C(=O)NC1=O
- H(+) (MNXM1; mnx:PROTON), H, charge 1, SMILES [H+]
EC numbers: 2.4.1

The same reaction in each source database:
- MetaCyc RXN-22126: dTDP-beta-L-rhamnose + alpha-D-GlcNAc-(1->4)-beta-D-Gal-(1->3)-GalNAc-PP-Und => alpha-L-Rha-(1->4)-alpha-D-GlcNAc-(1->4)-beta-D-Gal-(1->3)-GalNAc-PP-Und + dTDP + H+
